EC 2.1.2.3: phosphoribosylaminoimidazolecarboxamide formyltransferase (BRENDA) (part 2 of 4)
Reaction: 10-formyltetrahydrofolate + 5-amino-1-(5-phospho-D-ribosyl)imidazole-4-carboxamide = tetrahydrofolate + 5-formamido-1-(5-phospho-D-ribosyl)imidazole-4-carboxamide

Shim, J.H.; Wall, M.; Benkovic, S.J.; Diaz, N.; Suarez, D.; Merz, K.M., Jr. Evaluation of the catalytic mechanism of AICAR transformylase by pH-dependent kinetics, mutagenesis, and quantum chemical calculations (2001), J. Am. Chem. Soc., 123, 4687-4696.
Organisms: Bacillus subtilis, Escherichia coli, Gallus sp., Salmonella enterica subsp. enterica serovar Typhimurium, Homo sapiens
Protein: human [Homo sapiens]
Natural substrates and products: 10-formyltetrahydrofolate + 5'-phosphoribosyl-5-amino-imidazolecarboxamide <=> tetrahdrofolic acid + 5'-phosphoribosyl-5-formamido-4-imidazolecarboxamide [Salmonella enterica subsp. enterica serovar Typhimurium, Bacillus subtilis, Escherichia coli]; 10-formyltetrahydrofolate + 5'-phosphoribosyl-5-amino-imidazolecarboxamide <=> tetrahdrofolic acid + 5'-phosphoribosyl-5-formamido-4-imidazolecarboxamide (penultimate and final steps in the de novo purine biosynthesis pathway) [Homo sapiens, Gallus sp.]; 10-formyltetrahydrofolate + 5'-phosphoribosyl-5-amino-imidazolecarboxamide <=> tetrahdrofolic acid + 5'-phosphoribosyl-5-formamido-4-imidazolecarboxamide (de novo synthesis of purine nucleotides) [Homo sapiens, Gallus sp.]
Substrates and products: in all organisms studied to date AICARFT activity is accompanied by inosine monophosphate cyclohydrolase located on the same polypeptide encoded by the purH gene [Salmonella enterica subsp. enterica serovar Typhimurium, Bacillus subtilis, Escherichia coli, Homo sapiens, Gallus sp.]; N10-formyltetrahydrofolic acid + 5-amino-4-imidazole carboxamide ribonucleotide <=> tetrahydrofolic acid + 5-formamido-4-imidazole carboxamide ribonucleotide [Salmonella enterica subsp. enterica serovar Typhimurium, Bacillus subtilis, Escherichia coli, Homo sapiens, Gallus sp.]
KM: 0.0005 mM for 5-aminoimidazole-4-carboxamide ribonucleotide (mutant K266R) [Gallus sp.]; 0.0019 mM for 5-aminoimidazole-4-carboxamide ribonucleotide (wild-type) [Gallus sp.]; 0.0043 mM for 10-formyltetrahydrofolate (mutant K266R) [Gallus sp.]; 0.0076 mM for 10-formyltetrahydrofolate (wild-type) [Gallus sp.]
pH range: 6-10.5 [Gallus sp.]
Application: medicine [Gallus sp.]; medicine (target for development of inhibitors with potential use as chemotherapeutic agents) [Homo sapiens]

Vergis, J.M.; Bulock, K.G.; Fleming, K.G.; Beardsley, G.P. Human 5-aminoimidazole-4-carboxamide ribonucleotide transformylase/inosine 5'-monophosphate cyclohydrolase. A bifunctional protein requiring dimerization for transformylase activity but not for cyclohydrolase activity (2001), J. Biol. Chem., 276, 7727-7733.
Organisms: Gallus sp., Homo sapiens, Saccharomyces cerevisiae
Protein: avian [Gallus sp.]; human [Homo sapiens]; yeast [Saccharomyces cerevisiae]
Natural substrates and products: 10-formyltetrahydrofolate + 5'-phosphoribosyl-5-amino-imidazolecarboxamide <=> tetrahdrofolic acid + 5'-phosphoribosyl-5-formamido-4-imidazolecarboxamide [Saccharomyces cerevisiae]; 10-formyltetrahydrofolate + 5'-phosphoribosyl-5-amino-imidazolecarboxamide <=> tetrahdrofolic acid + 5'-phosphoribosyl-5-formamido-4-imidazolecarboxamide (penultimate and final steps in the de novo purine biosynthesis pathway) [Homo sapiens, Gallus sp.]; 10-formyltetrahydrofolate + 5'-phosphoribosyl-5-amino-imidazolecarboxamide <=> tetrahdrofolic acid + 5'-phosphoribosyl-5-formamido-4-imidazolecarboxamide (de novo synthesis of purine nucleotides) [Homo sapiens, Gallus sp.]
Substrates and products: in all organisms studied to date AICARFT activity is accompanied by inosine monophosphate cyclohydrolase located on the same polypeptide encoded by the purH gene [Homo sapiens, Saccharomyces cerevisiae, Gallus sp.]; N10-formyltetrahydrofolic acid + 5-amino-4-imidazole carboxamide ribonucleotide <=> tetrahydrofolic acid + 5-formamido-4-imidazole carboxamide ribonucleotide [Homo sapiens, Saccharomyces cerevisiae, Gallus sp.]
Inhibitors (-): (6S/R)-5,10-dideaza-5,6,7,8,-tetrahydrofolate [Homo sapiens]; 4-amino-10-methylpteroylglutamic acid (methotrexate, non-competitive inhibitor) [Gallus sp., Homo sapiens]
Source tissue: Hep-G2 cell (hepatocellular carcinoma cell line) [Homo sapiens]; placenta [Homo sapiens]
Subunits: dimer [Homo sapiens, Saccharomyces cerevisiae, Gallus sp.]; monomer [Homo sapiens]
Cloning: cloned from a hepatoma cDNA library [Homo sapiens]; cloned from a placenta cDNA library, overproduced in Escherichia coli [Homo sapiens]
Application: medicine [Gallus sp.]; medicine (target for development of inhibitors with potential use as chemotherapeutic agents) [Homo sapiens]
Names used: 5-aminoimidazole-4-carboxamide ribonucleotide transformylase/inosine 5'-monophosphate cyclohydrolase [Homo sapiens]; ATIC [Homo sapiens, Gallus sp.]

Bulock, K.G.; Beardsley, G.P.; Anderson, K.S. The kinetic mechanism of the human bifunctional enzyme ATIC (5-amino-4-imidazolecarboxamide ribonucleotide transformylase/inosine 5'-monophosphate cyclohydrolase): A surprising lack of substrate channeling (2002), J. Biol. Chem., 277, 22168-22174.
Organisms: Gallus sp., Homo sapiens
Protein: avian [Gallus sp.]; human [Homo sapiens]
Natural substrates and products: 10-formyltetrahydrofolate + 5'-phosphoribosyl-5-amino-imidazolecarboxamide <=> tetrahdrofolic acid + 5'-phosphoribosyl-5-formamido-4-imidazolecarboxamide (penultimate and final steps in the de novo purine biosynthesis pathway) [Homo sapiens, Gallus sp.]; 10-formyltetrahydrofolate + 5'-phosphoribosyl-5-amino-imidazolecarboxamide <=> tetrahdrofolic acid + 5'-phosphoribosyl-5-formamido-4-imidazolecarboxamide (reduced folate cofactor requiring step of de novo purine biosynthesis) [Homo sapiens, Gallus sp.]
Substrates and products: in all organisms studied to date AICARFT activity is accompanied by inosine monophosphate cyclohydrolase located on the same polypeptide encoded by the purH gene [Homo sapiens, Gallus sp.]; N10-formyltetrahydrofolic acid + 5-amino-4-imidazole carboxamide ribonucleotide <=> tetrahydrofolic acid + 5-formamido-4-imidazole carboxamide ribonucleotide [Homo sapiens, Gallus sp.]
Cofactors: N10-formyltetrahydrofolate [Homo sapiens, Gallus sp.]
Inhibitors (-): (6S/R)-5,10-dideaza-5,6,7,8,-tetrahydrofolate [Homo sapiens]
KM: 0.01 mM for 10-formyltetrahydrofolate [Homo sapiens]; 0.185 mM for tetrahydrofolate [Homo sapiens]
Crystal structure: ATIC complex crystallized in monoclinic space group P2(1), a = 56.48 A, b = 107.88 A, c = 103.86 A and beta = 91.2° [Gallus sp.]
Application: medicine [Gallus sp.]; medicine (target for development of inhibitors with potential use as chemotherapeutic agents) [Homo sapiens]
Names used: AICARFT [Homo sapiens]; ATIC [Homo sapiens, Gallus sp.]

Wolan, D.W.; Greasley, S.E.; Beardsley, G.P.; Wilson, I.A. Structural insights into the avian AICAR transformylase mechanism (2002), Biochemistry, 41, 15505-15513.
Organisms: Gallus sp., Homo sapiens
Protein: avian [Gallus sp.]; human [Homo sapiens]
Natural substrates and products: 10-formyltetrahydrofolate + 5'-phosphoribosyl-5-amino-imidazolecarboxamide <=> tetrahdrofolic acid + 5'-phosphoribosyl-5-formamido-4-imidazolecarboxamide (penultimate and final steps in the de novo purine biosynthesis pathway) [Homo sapiens, Gallus sp.]
Substrates and products: in all organisms studied to date AICARFT activity is accompanied by inosine monophosphate cyclohydrolase located on the same polypeptide encoded by the purH gene [Homo sapiens, Gallus sp.]; N10-formyltetrahydrofolic acid + 5-amino-4-imidazole carboxamide ribonucleotide <=> tetrahydrofolic acid + 5-formamido-4-imidazole carboxamide ribonucleotide [Homo sapiens, Gallus sp.]
Cofactors: N10-formyltetrahydrofolate [Homo sapiens, Gallus sp.]
Inhibitors (-): 4-amino-10-methylpteroylglutamic acid (methotrexate, non-competitive inhibitor) [Gallus sp., Homo sapiens]
KM: 0.0168 mM for 5-aminoimidazole-4-carboxamide ribonucleotide [Homo sapiens]
Subunits: dimer [Homo sapiens, Gallus sp.]
Crystal structure: ATIC complex crystallized in monoclinic space group P2(1), a = 56.48 A, b = 107.88 A, c = 103.86 A and beta = 91.2° [Gallus sp.]
Cloning: ATICcDNA cloned into a pET28a vector and transformed into Escherichia coli BL21.DE3 for overexpression [Gallus sp.]
Application: medicine [Gallus sp.]; medicine (target for development of inhibitors with potential use as chemotherapeutic agents) [Homo sapiens]; medicine (potential target for development of antineoplastic drugs) [Homo sapiens]

Cheong, C.G.; Wolan, D.W.; Greasley, S.E.; Horton, P.A.; Beardsley, G.P.; Wilson, I.A. Crystal structures of human bifunctional enzyme aminoimidazole-4-carboxamide ribonucleotide transformylase/IMP cyclohydrolase in complex with potent sulfonyl-containing antifolates (2004), J. Biol. Chem., 279, 18034-18045.
Organisms: Homo sapiens
Protein: ATIC (P31939)
Natural substrates and products: 10-formyltetrahydrofolate + 5'-phosphoribosyl-5-amino-imidazole-4-carboxamide -> tetrahydrofolic acid + 5'-phosphoribosyl-5-formamido-4-imidazole-4-carboxamide (penultimate step of the purine de novo synthesis pathway)
Substrates and products: 10-formyltetrahydrofolate + 5'-phosphoribosyl-5-amino-imidazole-4-carboxamide -> tetrahydrofolic acid + 5'-phosphoribosyl-5-formamido-4-imidazole-4-carboxamide
Cofactors: 10-formyltetrahydrofolate
Inhibitors (-): BW1540 (sulfamido-bridged 5,8-dideazafolate analogue); BW2315 (sulfamido-bridged 5,8-dideazafolate analogue)
Ki: 0.000006 mM for BW2315; 0.000008 mM for BW1540
Subunits: dimer (crystal structure analysis, monomer contains two functionally independent domains transformylase and cyclohydrolase activities)
Crystal structure: sitting drop vapor diffusion method, co-crystallized in the presence of substrate with BW1540 and BW2315
Names used: AICAR transformylase/inosine monophosphate cyclohydrolase (bifunctional enzyme catalyzing the last two steps of the purine de novo synthesis pathway)

Wolan, D.W.; Greasley, S.E.; Wall, M.J.; Benkovic, S.J.; Wilson, I.A. Structure of avian AICAR transformylase with a multisubstrate adduct inhibitor beta-DADF identifies the folate binding site (2003), Biochemistry, 42, 10904-10914.
Organisms: Gallus gallus
Protein: ATIC (P31335)
Natural substrates and products: 10-formyltetrahydrofolate + 5'-phosphoribosyl-5-amino-imidazole-4-carboxamide -> tetrahydrofolic acid + 5'-phosphoribosyl-5-formamido-4-imidazole-4-carboxamide (penultimate step of the purine de novo synthesis pathway)
Substrates and products: 10-formyltetrahydrofolate + 5'-phosphoribosyl-5-amino-imidazole-4-carboxamide -> tetrahydrofolic acid + 5'-phosphoribosyl-5-formamido-4-imidazole-4-carboxamide
Cofactors: 10-formyltetrahydrofolate
Inhibitors (-): beta-DADF (IC50 125 nM)
IC50: 0.000125 mM for beta-DADF (IC50 125 nM)
Subunits: dimer (crystal structure analysis, monomer contains two functionally independent domains transformylase and cyclohydrolase activities)
Crystal structure: recombinant His-tag fusion protein crystallized by sitting drop vapor diffusion method in complex with its inhibitor beta-DADF
Cloning: expressed in Escherichia coli as His-tag fusion protein
Names used: AICAR transformylase/inosine monophosphate cyclohydrolase (bifunctional enzyme catalyzing the last two steps of the purine de novo synthesis pathway)

Vergis, J.M.; Beardsley, G.P. Catalytic mechanism of the cyclohydrolase activity of human aminoimidazole carboxamide ribonucleotide formyltransferase/inosine monophosphate cyclohydrolase (2004), Biochemistry, 43, 1184-1192.
Organisms: aves, Homo sapiens
Reaction and mechanism: 10-formyltetrahydrofolate + 5-amino-1-(5-phospho-D-ribosyl)imidazole-4-carboxamide = tetrahydrofolate + 5-formamido-1-(5-phospho-D-ribosyl)imidazole-4-carboxamide (mechanism) [Homo sapiens]
Natural substrates and products: 10-formyltetrahydrofolate + 5'-phosphoribosyl-5-amino-imidazole-4-carboxamide -> tetrahdrofolic acid + 5'-phosphoribosyl-5-formamido-4-imidazole-4-carboxamide (penultimate step of the purine de novo synthesis pathway) [Homo sapiens]; 10-formyltetrahydrofolate + 5'-phosphoribosyl-5-amino-imidazole-4-carboxamide -> tetrahydrofolic acid + 5'-phosphoribosyl-5-formamido-4-imidazole-4-carboxamide (penultimate step of the purine de novo synthesis pathway) [aves]
Substrates and products: 10-formyltetrahydrofolate + 5'-phosphoribosyl-5-amino-imidazole-4-carboxamide -> tetrahdrofolic acid + 5'-phosphoribosyl-5-formamido-4-imidazole-4-carboxamide [Homo sapiens]; 10-formyltetrahydrofolate + 5'-phosphoribosyl-5-amino-imidazole-4-carboxamide -> tetrahydrofolic acid + 5'-phosphoribosyl-5-formamido-4-imidazole-4-carboxamide [aves]
Cofactors: 10-formyltetrahydrofolate [Homo sapiens, aves]; contains selenomethionine [aves]
Variants: several site directed mutants created with mutations in the inosine monophosphate cyclohydrolase domain of the enzyme [Homo sapiens]
Subunits: dimer (monomer-dimer equilibrium in solution, dimeric form is required for transformylase activity) [Homo sapiens]
Cloning: native and mutant proteins [Homo sapiens]
Names used: AICAR transformylase/inosine monophosphate cyclohydrolase (bifunctional enzyme catalyzing the last two steps of the purine de novo synthesis pathway) [Homo sapiens, aves]; ATIC [Homo sapiens, aves]

Capps, K.J.; Humiston, J.; Dominique, R.; Hwang, I.; Boger, D.L. Discovery of AICAR Tfase inhibitors that disrupt requisite enzyme dimerization (2005), Bioorg. Med. Chem. Lett., 15, 2840-2844.
Organisms: Homo sapiens
Natural substrates and products: 10-formyltetrahydrofolate + 5'-phosphoribosyl-5-amino-imidazole-4-carboxamide -> tetrahydrofolic acid + 5'-phosphoribosyl-5-formamido-4-imidazole-4-carboxamide (penultimate step of the purine de novo synthesis pathway)
Substrates and products: 10-formyltetrahydrofolate + 5'-phosphoribosyl-5-amino-imidazole-4-carboxamide -> tetrahydrofolic acid + 5'-phosphoribosyl-5-formamido-4-imidazole-4-carboxamide
Cofactors: 10-formyltetrahydrofolate
Inhibitors (-): Cappsin 1 (non-competitive, inhibition of activity by preventing the formation of dimers); Cappsin 2 (some derivatives of Cappepsin are also inhibitory, inhibition of activity by preventing the formation of dimers)
Ki: 0.003 mM for Cappsin 1
Subunits: dimer (transformylase activity is formed upon dimerization of the enzyme)
Application: medicine (potential target for antineoplastic chemotherapy)
Names used: AICAR transformylase/inosine monophosphate cyclohydrolase (bifunctional enzyme catalyzing the last two steps of the purine de novo synthesis pathway)

Xu, L.; Li, C.; Olson, A.J.; Wilson, I.A. Crystal structure of avian aminoimidazole-4-carboxamide ribonucleotide transformylase in complex with a novel non-folate inhibitor identified by virtual ligand screening (2004), J. Biol. Chem., 279, 50555-50565.
Organisms: Gallus gallus, Homo sapiens
Protein: ATIC (P31335) [Gallus gallus]; ATIC (P31939) [Homo sapiens]
Natural substrates and products: 10-formyltetrahydrofolate + 5'-phosphoribosyl-5-amino-imidazole-4-carboxamide -> tetrahydrofolic acid + 5'-phosphoribosyl-5-formamido-4-imidazole-4-carboxamide (penultimate step of the purine de novo synthesis pathway) [Gallus gallus, Homo sapiens]
Substrates and products: 10-formyltetrahydrofolate + 5'-phosphoribosyl-5-amino-imidazole-4-carboxamide -> tetrahydrofolic acid + 5'-phosphoribosyl-5-formamido-4-imidazole-4-carboxamide [Gallus gallus, Homo sapiens]
Cofactors: 10-formyltetrahydrofolate [Gallus gallus, Homo sapiens]
Inhibitors (-): 2-[5-hydroxy-3-methyl-1-(2-methyl-4-sulfophenyl)-1H-pyrazo]-4-sulfobenzoic acid (Acid Yellow 54, 326203-A, competitive against 10-formyltetrahydrofolate, IC50: 0.012 mM, inhibitor partially blocks the cofactor binding site) [Gallus gallus]; Acid Yellow 17 (IC50: 0.012 mM) [Gallus gallus]; NCI324571-C (IC50: 0.042 mM) [Gallus gallus]; NCI324572-F (IC50: 0.012 mM) [Gallus gallus]; NCI3262203-A (IC50: 0.012 mM) [Gallus gallus]; NCI47729-M (IC50: 0.003 mM) [Gallus gallus]; SALOR2 (IC50: 0.0014 mM) [Gallus gallus]
Ki: 0.007 mM for 2-[5-hydroxy-3-methyl-1-(2-methyl-4-sulfophenyl)-1H-pyrazo]-4-sulfobenzoic acid (pH 7.5) [Gallus gallus]
IC50: 0.0014 mM for SALOR2 (IC50: 0.0014 mM) [Gallus gallus]; 0.003 mM for NCI47729-M (IC50: 0.003 mM) [Gallus gallus]; 0.012 mM for NCI3262203-A (IC50: 0.012 mM) [Gallus gallus]; 0.012 mM for NCI324572-F (IC50: 0.012 mM) [Gallus gallus]; 0.012 mM for Acid Yellow 17 (IC50: 0.012 mM) [Gallus gallus]; 0.012 mM for 2-[5-hydroxy-3-methyl-1-(2-methyl-4-sulfophenyl)-1H-pyrazo]-4-sulfobenzoic acid (Acid Yellow 54, 326203-A, competitive against 10-formyltetrahydrofolate, IC50: 0.012 mM, inhibitor partially blocks the cofactor binding site) [Gallus gallus]; 0.042 mM for NCI324571-C (IC50: 0.042 mM) [Gallus gallus]
Crystal structure: crystallized in complex with its inhibitor 2-[5-hydroxy-3-methyl-1-(2-methyl-4-sulfophenyl)-1H-pyrazo]-4-sulfobenzoic acid [Gallus gallus]
Cloning: expressed in Escherichia coli BL21.DE3 as His-tag fusion protein [Gallus gallus, Homo sapiens]
Purification: recombinant protein using His-tag [Gallus gallus, Homo sapiens]
Application: medicine (potential target for antineoplastic chemotherapy) [Gallus gallus, Homo sapiens]
Names used: AICAR transformylase/inosine monophosphate cyclohydrolase (bifunctional enzyme catalyzing the last two steps of the purine de novo synthesis pathway) [Gallus gallus, Homo sapiens]

Li, C.; Xu, L.; Wolan, D.W.; Wilson, I.A.; Olson, A.J. Virtual screening of human 5-aminoimidazole-4-carboxamide ribonucleotide transformylase against the NCI diversity set by use of AutoDock to identify novel nonfolate inhibitors (2004), J. Med. Chem., 47, 6681-6690.
Organisms: Homo sapiens
Protein: ATIC (P31939)
Natural substrates and products: 10-formyltetrahydrofolate + 5'-phosphoribosyl-5-amino-imidazole-4-carboxamide -> tetrahydrofolic acid + 5'-phosphoribosyl-5-formamido-4-imidazole-4-carboxamide (penultimate step of the purine de novo synthesis pathway)
Substrates and products: 10-formyltetrahydrofolate + 5'-phosphoribosyl-5-amino-imidazole-4-carboxamide -> tetrahydrofolic acid + 5'-phosphoribosyl-5-formamido-4-imidazole-4-carboxamide
Cofactors: 10-formyltetrahydrofolate
Inhibitors (-): NSC126445 (IC50: 0.010mM); NSC170645 (IC50: 0.036 mM); NSC26699 (IC50: 0.017 mM); NSC292213 (IC50: 0.009 mM); NSC30171 (IC50: 0.0006 mM); NSC321237 (IC50: 0.106 mM); NSC324571 (IC50: 0.020 mM); NSC324572 (IC50: 0.012 mM); NSC324981 (IC50: 0.020 mM); NSC326203 (IC50: 0.012 mM); NSC326211 (IC50: 0.204 mM); NSC37031 (IC50: 0.008 mM); NSC37173 (IC50: 0.004 mM); NSC41806 (IC50: 0.055 mM); NSC45592 (IC50: 0.012 mM); NSC47729 (IC50: 0.003 mM); NSC58046 (IC50: 0.008 mM); NSC7524 (IC50: 0.231 mM); NSC88915 (IC50: 0.014 mM)
Ki: 0.000015 mM for NSC30171
IC50: 0.0006 mM for NSC30171 (IC50: 0.0006 mM); 0.003 mM for NSC47729 (IC50: 0.003 mM); 0.004 mM for NSC37173 (IC50: 0.004 mM); 0.008 mM for NSC37031 (IC50: 0.008 mM); 0.008 mM for NSC58046 (IC50: 0.008 mM); 0.009 mM for NSC292213 (IC50: 0.009 mM); 0.01 mM for NSC126445 (IC50: 0.010mM); 0.012 mM for NSC326203 (IC50: 0.012 mM); 0.012 mM for NSC45592 (IC50: 0.012 mM); 0.012 mM for NSC324572 (IC50: 0.012 mM); 0.014 mM for NSC88915 (IC50: 0.014 mM); 0.017 mM for NSC26699 (IC50: 0.017 mM); 0.02 mM for NSC324981 (IC50: 0.020 mM); 0.02 mM for NSC324571 (IC50: 0.020 mM); 0.036 mM for NSC170645 (IC50: 0.036 mM); 0.055 mM for NSC41806 (IC50: 0.055 mM); 0.106 mM for NSC321237 (IC50: 0.106 mM); 0.204 mM for NSC326211 (IC50: 0.204 mM); 0.231 mM for NSC7524 (IC50: 0.231 mM)
Application: medicine (potential target for antineoplastic drug design)
Names used: AICAR transformylase/inosine monophosphate cyclohydrolase (bifunctional enzyme catalyzing the last two steps of the purine de novo synthesis pathway)

Gellekink, H.; Blom, H.J.; den Heijer, M. Associations of common polymorphisms in the thymidylate synthase, reduced folate carrier and 5-aminoimidazole-4-carboxamide ribonucleotide transformylase/inosine monophosphate cyclohydrolase genes with folate and homocysteine levels and venous thrombosis (2007), Clin. Chem. Lab. Med., 45, 471-476.
Organisms: Homo sapiens
Natural substrates and products: 10-formyltetrahydrofolate + 5-amino-1-(5-phospho-D-ribosyl)imidazole-4-carboxamide -> tetrahydrofolate + 5-formamido-1-(5-phospho-D-ribosyl)imidazole-4-carboxamide; polymorphisms in 5-aminoimidazole-4-carboxamide ribonucleotide transformylase gene is not associated with recurrent venous thrombosis risk
Cofactors: 10-formyltetrahydrofolate
Source tissue: blood
Variants: T116S (AICAR transformylase/inosine monophosphate cyclohydrolase 346C>G polymorphism)
Names used: 5-aminoimidazole-4-carboxamide ribonucleotide transformylase; AICAR transformylase

Axelrod, H.L.; McMullan, D.; Krishna, S.S.; Miller, M.D.; Elsliger, M.; Abdubek, P.; Ambing, E.; Astakhova, T.; Carlton, D.; Chiu, H.; Clayton, T.; Duan, L.; Feuerhelm, J.; Grzechnik, S.K.; Hale, J.; Han, G.W.; Haugen, J.; Jaroszewski, L.; Jin, K.K.; Klock, H.E.; Knuth, M.W.; Koesema, E.; Morse, A.T.; Nigoghossian, E.; Okach, L.; Oommachen, S.; Paulsen, J.; Quijano, K.; Reyes, R.; Rife, C.L.; van den Bedem, H.; Weekes, D.; White, A.; Wolf, G.; Xu, Q.; Hodgson, K.O.; Wooley, J.; Deacon. A.M.; Godzik, A.; Lesley, S.A.; Wilson, I.A. Crystal structure of AICAR transformylase IMP cyclohydrolase (TM1249) from Thermotoga maritima at 1.88 ANG. resolution (2008), Proteins Struct. Funct. Bioinform., 71, 1042-1049.
Organisms: Thermotoga maritima
Natural substrates and products: 10-formyltetrahydrofolate + 5-amino-1-(5-phospho-D-ribosyl)imidazole-4-carboxamide -> tetrahydrofolate + 5-formamido-1-(5-phospho-D-ribosyl)imidazole-4-carboxamide
Cofactors: 10-formyltetrahydrofolate
Metals and ions: K+ (the refined structure includes two K+ ions in the asymmetric unit)
Subunits: dimer
Molecular weight: 49700 Da (monomer, residues 1-452)
pI: 5.49 (calculated isoelectric point)
Crystal structure: the three-dimensional structure of TM1249 is determined to 1.88 A resolution by molecular replacement
Cloning: into the plasmid pMH4 for expression in the Escherichia coli strain GeneHogs
Purification: using a nickel-chelating resin and a Resource Q column
Names used: 5-aminoimidazole-4-carboxamide ribonucleotide transformylase; AICAR TFase; AICAR transformylase; PurH; TM1249

Boccalatte, F.E.; Voena, C.; Riganti, C.; Bosia, A.; DAmico, L.; Riera, L.; Cheng, M.; Ruggeri, B.; Jensen, O.N.; Goss, V.L.; Lee, K.; Nardone, J.; Rush, J.; Polakiewicz, R.D.; Comb, M.J.; Chiarle, R.; Inghirami, G. The enzymatic activity of 5-aminoimidazole-4-carboxamide ribonucleotide formyltransferase/IMP cyclohydrolase is enhanced by NPM-ALK: new insights in ALK-mediated pathogenesis and the treatment of ALCL (2009), Blood, 113, 2776-2790.
Organisms: Homo sapiens
Protein: ATIC (P31939) (bifunctional 5-aminoimidazole-4-carboxamide ribonucleotide formyltransferase/IMP cyclohydrolase)
Activators (+): enzyme phosphorylation by anaplastic lymphoma kinase enhances enzymatic activity and dampens the methotrexate-mediated transformylase activity inhibition
Inhibitors (-): methotrexate (enzyme phosphorylation dampens the methotrexate-mediated transformylase activity inhibition)
Source tissue: CCRF-CEM cell; JURKAT cell; Mac-1 cell; SUP-M2 cell; Sup-M2-TS cell
Post-translational modification: phosphoprotein (bifunctional 5-aminoimidazole-4-carboxamide ribonucleotide formyltransferase/IMP cyclohydrolase associates with nucleoplasmin-anaplastic lymphoma kinase, and its phosphorylation requires anaplastic lymphoma kinase activity. Phosphorylation enhances enzymatic activity and dampens the methotrexate-mediated transformylase activity inhibition)

McGuire, J.J.; Haile, W.H. Metabolism-blocked antifolates as potential anti-rheumatoid arthritis agents: 4-amino-4-deoxy-5,8,10-trideazapteroyl-D,L-4-methyleneglutamic acid (CH-1504) and its analogs (2009), Biochem. Pharmacol., 77, 1161-1172.
Organisms: Homo sapiens
Substrates and products: 10-formyl-tetrahydrofolic acid + 5'-phosphoribosyl-5-amino-imidazole-carboxamide -> 5,6,7,8-tetrahydrofolic acid + 5'-phosphoribosyl-5-formamido-4-imidazole-4-carboxamide; 10-formyltetrahydrofolate + 5'-phosphoribosyl-5-amino-imidazole-4-carboxamide -> tetrahdrofolic acid + 5'-phosphoribosyl-5-formamido-4-imidazole-4-carboxamide
Inhibitors (-): 2-[[([4-[2-(2,4-diamino-7H-pyrrolo[2,3-d]pyrimidin-5-yl)ethyl]phenyl]carbonyl)amino]methyl]-3-methylidenebutanedioic acid (weak inhibition of enzymes of folate metabolism relevant to rheumatoid arthritis therapy such as thymidylate synthase EC 2.1.1.45, two formyltransferases of purine biosynthesis EC 2.1.2.2 and EC 2.1.2.3, and 5,10-methylenetetrahydrofolate reductase EC 1.5.1.20. Potent inhibition of dihydrofolate reductase); 2-[[([4-[2-(2,4-diaminopyrido[3,2-d]pyrimidin-6-yl)ethyl]phenyl]carbonyl)amino]methyl]-3-methylidenebutanedioic acid (weak inhibition of enzymes of folate metabolism relevant to rheumatoid arthritis therapy such as thymidylate synthase EC 2.1.1.45, two formyltransferases of purine biosynthesis EC 2.1.2.2 and EC 2.1.2.3, and 5,10-methylenetetrahydrofolate reductase EC 1.5.1.20. Potent inhibition of dihydrofolate reductase); 2-[[([4-[2-(2,4-diaminoquinazolin-6-yl)ethyl]-2-fluorophenyl]carbonyl)amino]methyl]-3-methylidenebutanedioic acid (weak inhibition of enzymes of folate metabolism relevant to rheumatoid arthritis therapy such as thymidylate synthase EC 2.1.1.45, two formyltransferases of purine biosynthesis EC 2.1.2.2 and EC 2.1.2.3, and 5,10-methylenetetrahydrofolate reductase EC 1.5.1.20. Potent inhibition of dihydrofolate reductase); 2-[[([4-[2-(2-amino-4-methylquinazolin-6-yl)ethyl]phenyl]carbonyl)amino]methyl]-3-methylidenebutanedioic acid (weak inhibition of enzymes of folate metabolism relevant to rheumatoid arthritis therapy such as thymidylate synthase EC 2.1.1.45, two formyltransferases of purine biosynthesis EC 2.1.2.2 and EC 2.1.2.3, and 5,10-methylenetetrahydrofolate reductase EC 1.5.1.20. Potent inhibition of dihydrofolate reductase); 2-[[([5-[2-(2,4-diaminoquinazolin-6-yl)ethyl]-2,5-dihydrothiophen-2-yl]carbonyl)amino]methyl]-3-methylidenebutanedioic acid (weak inhibition of enzymes of folate metabolism relevant to rheumatoid arthritis therapy such as thymidylate synthase EC 2.1.1.45, two formyltransferases of purine biosynthesis EC 2.1.2.2 and EC 2.1.2.3, and 5,10-methylenetetrahydrofolate reductase EC 1.5.1.20. Potent inhibition of dihydrofolate reductase); 4-amino-4-deoxy-5,8,10-trideazapteroyl-D,L-40-methyleneglutamic acid (weak inhibition of enzymes of folate metabolism relevant to rheumatoid arthritis therapy such as thymidylate synthase EC 2.1.1.45, two formyltransferases of purine biosynthesis EC 2.1.2.2 and EC 2.1.2.3, and 5,10-methylenetetrahydrofolate reductase EC 1.5.1.20. Potent inhibition of dihydrofolate reductase); N-(4-[[(2,4-diaminopteridin-6-yl)methyl](methyl)amino]benzoyl)-gamma-glutamyl-gamma-glutamyl-gamma-glutamyl-gamma-glutamylglutamic acid; N-(4-[[(2,4-diaminopteridin-6-yl)methyl](methyl)amino]benzoyl)-gamma-glutamyl-gamma-glutamylglutamic acid; N-(4-[[(2,4-diaminopteridin-6-yl)methyl](methyl)amino]benzoyl)glutamic acid; N-([5-[2-(2,4-diaminoquinazolin-6-yl)ethyl]-2,3-dihydrothiophen-2-yl]carbonyl)-4-methylideneglutamic acid; N-[4-[2-(2,4-diamino-7H-pyrrolo[2,3-d]pyrimidin-5-yl)ethyl]benzoyl]-4-methylideneglutamic acid; N-[4-[2-(2,4-diaminopyrido[3,2-d]pyrimidin-6-yl)ethyl]benzoyl]-4-methylideneglutamic acid; N-[4-[2-(2,4-diaminoquinazolin-6-yl)ethyl]-2-fluorobenzoyl]-4-methylideneglutamic acid; N-[4-[2-(2,4-diaminoquinazolin-6-yl)ethyl]benzoyl]-4-methylideneglutamic acid; N-[4-[2-(2-amino-4-methylquinazolin-6-yl)ethyl]benzoyl]-4-methylideneglutamic acid
IC50: for N-(4-[[(2,4-diaminopteridin-6-yl)methyl](methyl)amino]benzoyl)glutamic acid (value above 0.05); for N-[4-[2-(2-amino-4-methylquinazolin-6-yl)ethyl]benzoyl]-4-methylideneglutamic acid (value above 0.05); for N-([5-[2-(2,4-diaminoquinazolin-6-yl)ethyl]-2,3-dihydrothiophen-2-yl]carbonyl)-4-methylideneglutamic acid (value above 0.05); for N-[4-[2-(2,4-diamino-7H-pyrrolo[2,3-d]pyrimidin-5-yl)ethyl]benzoyl]-4-methylideneglutamic acid (value above 0.05); for N-[4-[2-(2,4-diaminoquinazolin-6-yl)ethyl]-2-fluorobenzoyl]-4-methylideneglutamic acid (value above 0.05); for N-[4-[2-(2,4-diaminopyrido[3,2-d]pyrimidin-6-yl)ethyl]benzoyl]-4-methylideneglutamic acid (value above 0.05); for N-[4-[2-(2,4-diaminoquinazolin-6-yl)ethyl]benzoyl]-4-methylideneglutamic acid (value above 0.05)
Source tissue: CCRF-CEM cell
Names used: 5-amino-4-imidazolecarboxamide ribotide formyltransferase; AICAR formyltransferase; AICARFT

Deng, Y.; Zhou, X.; Kugel Desmoulin, S.; Wu, J.; Cherian, C.; Hou, Z.; Matherly, L.H.; Gangjee, A. Synthesis and biological activity of a novel series of 6-substituted thieno[2,3-d]pyrimidine antifolate inhibitors of purine biosynthesis with selectivity for high affinity folate receptors over the reduced folate carrier and proton-coupled folate transpo (2009), J. Med. Chem., 52, 2940-2951.
Organisms: Homo sapiens
Inhibitors (-): N-(4-[3-(2-amino-4-oxo-3,4-dihydrothieno[2,3-d]pyrimidin-6-yl)-propyl]benzoyl)-L-glutamic acid (dual inhibition of glycinamide ribonucleotide formyltransferase and, likely, 5-amino-4-imidazole carboxamide ribonucleotide formyltransferase, resulting in potent growth inhibition of human tumor cells KB and IGROV1 that express folate receptors); N-(4-[4-(2-amino-4-oxo-3,4-dihydrothieno[2,3-d]pyrimidin-6-yl)-butyl]benzoyl)-L-glutamic acid (dual inhibition of glycinamide ribonucleotide formyltransferase and, likely, 5-amino-4-imidazole carboxamide ribonucleotide formyltransferase, resulting in potent growth inhibition of human tumor cells KB and IGROV1 that express folate receptors); N-(4-[5-(2-amino-4-oxo-3,4-dihydrothieno[2,3-d]pyrimidin-6-yl)-pentyl]benzoyl)-L-glutamic acid (dual inhibition of glycinamide ribonucleotide formyltransferase and, likely, 5-amino-4-imidazole carboxamide ribonucleotide formyltransferase, resulting in potent growth inhibition of human tumor cells KB and IGROV1 that express folate receptors); N-(4-[6-(2-amino-4-oxo-3,4-dihydrothieno[2,3-d]pyrimidin-6-yl)-hexyl]benzoyl)-L-glutamic acid (dual inhibition of glycinamide ribonucleotide formyltransferase and, likely, 5-amino-4-imidazole carboxamide ribonucleotide formyltransferase, resulting in potent growth inhibition of human tumor cells KB and IGROV1 that express folate receptors)
Source tissue: IGROV-1 cell; KB cell

Qiu, X.; Yuan, Y.; Gao, Y. Expression, purification, crystallization and preliminary X-ray diffraction crystallographic study of PurH from Escherichia coli (2011), Acta Crystallogr. Sect. F, 67, 1590-1594.
Organisms: Escherichia coli
Protein: gene purH
Cofactors: N10-formyltetrahydrofolate
Inhibitors (-): specific antifolate reagents and nonfolate inhibitors are analogues of cofactor N10-formyltetrahydrofolate and can completely inhibit AICAR Tfase activity
Function: the enzyme is located at the C-terminus of the bifunctional purine-biosynthesis protein, PurH, whose N-terminus possesses IMP cyclohydrolase activity. Coupling of the two domains is essential for the catalytic process, as the AICAR Tfase reaction favours the reverse direction by itself and the irreversible cyclization of 5-formyl-aminoimidazole-4-carboxamide ribonucleotide to IMP drives formyl transfer in the forward direction
Subunits: PurH is composed of two domains linked by a flexible region. The N-terminal domain possesses IMPCH activity and the C-terminal domain possesses AICAR Tfase activity
Crystal structure: purified recombinant His6-tagged PurH, without methylation of the 28 lysine residues, sitting drop vapour diffusion method, mixing of 0.001 ml of 56 mg/ml protein in 0.8 M sodium/potassium hydrogen phosphate, pH 7.5, with 0.001 ml of reservoir solution containing 0.1 M sodium acetate, pH 5.0, 1 M ammonium sulfate, 1 week to 1 month, X-ray diffraction structure determination and analysis at 3.05 A resolution
Cloning: gene purH, expression of N-terminally His6-tagged PurH in Escherichia coli strain Rosetta (DE3)
Purification: recombinant N-terminally His6-tagged PurH from Escherichia coli strain Rosetta (DE3) by nickel affinity chromatography and gel filtration
Names used: AICAR TFase; AICAR transformylase; aminoimidazole-4-carboxamide ribonucleotide transformylase